EC 2.4.3.9: lactosylceramide alpha-2,3-sialyltransferase (BRENDA) (part 1 of 2)
KEGG pathways: Glycosphingolipid biosynthesis - ganglio series
MetaCyc pathways: gala-series glycosphingolipids biosynthesis; ganglio-series glycosphingolipids biosynthesis; lacto-series glycosphingolipids biosynthesis

Basu, S.K.; Whisler, R.L.; Yates, A.J. Effects of lectin activation on sialyltransferase activities in human lymphocytes (1986), Biochemistry, 25, 2577-2581.
Organisms: Homo sapiens, Rattus norvegicus
Substrates and products: CMP-N-acetylneuraminate + beta-D-galactosyl-1,4-beta-D-glucosylceramide -> CMP + N-acetylneuraminyl-2,3-beta-D-galactosyl-1,4-beta-D-glucosylceramide (product: i.e. ganglioside GM3) [Homo sapiens, Rattus norvegicus]
Metals and ions: Mg2+ [Homo sapiens]
KM: 0.075 mM for lactosylceramide [Homo sapiens]; 0.19 mM for CMP-N-acetylneuraminate [Homo sapiens]
Source tissue: lymphocyte (from peripheral blood mononuclear cells, enzyme level is stimulated by growth in the presence of phytohemagglutinin) [Homo sapiens]
pH optimum: 6.2 [Homo sapiens]
Temperature optimum: 37 °C [Homo sapiens]

Freischutz, B.; Saito, M.; Rahmann, H.; Yu, R.K. Activities of five different sialyltransferases in fish and rat brains (1994), J. Neurochem., 62, 1965-1973.
Organisms: Oreochromis mossambicus, Rattus norvegicus, Rattus norvegicus Sprague-Dawley
Protein: cichlid fish [Oreochromis mossambicus]
Substrates and products: CMP-N-acetylneuraminate + beta-D-galactosyl-1,4-beta-D-glucosylceramide -> CMP + N-acetylneuraminyl-2,3-beta-D-galactosyl-1,4-beta-D-glucosylceramide (product: i.e. ganglioside GM3) [Rattus norvegicus, Oreochromis mossambicus, Rattus norvegicus Sprague-Dawley]
Specific activity: 0.0000027 µmol/min/mg (sialyltransferase-1 activity in membrane fraction from brain) [Oreochromis mossambicus]; 0.0000064 µmol/min/mg (sialyltransferase-1 activity in membrane fraction from brain) [Rattus norvegicus]
Localisation: membrane [Rattus norvegicus, Oreochromis mossambicus]
Source tissue: brain [Rattus norvegicus, Oreochromis mossambicus]

Busam, K.; Decker, K. Ganglioside biosynthesis in rat liver. Characterization of three sialyltransferases (1986), Eur. J. Biochem., 160, 23-30.
Organisms: Rattus norvegicus
Protein: female Wistar
Substrates and products: CMP-N-acetylneuraminate + beta-D-galactosyl-1,4-beta-D-glucosylceramide -> CMP + N-acetylneuraminyl-2,3-beta-D-galactosyl-1,4-beta-D-glucosylceramide (product: i.e. ganglioside GM3)
Metals and ions: no metal ion requirement
Activators (+): Triton X-100 (activation)
Inhibitors (-): Ba2+ (weak); Ca2+ (weak); Cd2+ (strong); Co2+; Cu2+ (strong); Mn2+ (weak); not inhibited by EDTA; not inhibited by Fe2+, Mg2+, IAA, 2-mercaptoethanol; Ni2+ (strong); Zn2+ (weak)
KM: 0.08 mM for lactosylceramide; 1.5 mM for CMP-N-acetyl-beta-neuraminate
Localisation: Golgi apparatus; membrane
Source tissue: liver
pH optimum: 5.7

Iber, H.; van Echten, G.; Sandhoff, K. Substrate specificity of alpha 2->3-sialyltransferases in ganglioside biosynthesis of rat liver Golgi (1991), Eur. J. Biochem., 195, 115-120.
Organisms: Rattus norvegicus
Substrates and products: CMP-N-acetylneuraminate + beta-D-galactosyl-1,4-beta-D-glucosylceramide -> CMP + N-acetylneuraminyl-2,3-beta-D-galactosyl-1,4-beta-D-glucosylceramide (product: i.e. ganglioside GM3)
Activators (+): Triton CF-54 (inhibits at higher concentrations)
Inhibitors (-): ganglioside GM1a; Triton CF-54 (at higher concentrations)
KM: 0.068 mM for lactosylceramide
Localisation: Golgi apparatus
Source tissue: liver
Thermal stability: 56 °C (t1/2: 60 s)

Fishman, P.H.; Bradley, R.M.; Henneberry, R.C. Butyrate-induced glycolipid biosynthesis in HeLa cells: properties of the induced sialyltransferase (1976), Arch. Biochem. Biophys., 172, 618-626.
Organisms: Homo sapiens
Substrates and products: CMP-N-acetylneuraminate + beta-D-galactosyl-1,4-beta-D-glucosylceramide -> CMP + N-acetylneuraminyl-2,3-beta-D-galactosyl-1,4-beta-D-glucosylceramide (product: i.e. ganglioside GM3)
Metals and ions: no metal ion requirement
Activators (+): cardiolipin (activation); Cutscum (activation, most potent activator); Cutscum (can be replaced by Triton CF-54, Triton X-100 or Triton CF-54/Tween 80, ratio 2:1, activation efficiency in descending order); Nonidet P-40 (slight activation); Triton CF-54; Triton CF-54/Tween 80 (ratio 2:1, activation, about 50% as efficient as Cutscum); Triton X-100 (activation)
Inhibitors (-): not inhibited by EDTA; Tris buffer (weak)
KM: 0.035 mM for lactosylceramide; 1.5 mM for CMP-N-acetylneuraminate
Specific activity: 0.0000045 µmol/min/mg
Source tissue: HeLa cell (strain R, elevated enzyme level if cultured in butyrate containing media)
pH optimum: 6
Thermal stability: 100 °C (5 min, inactivation)

Cambron, L.D.; Leskawa, K.C. Inhibition of CMP-N-acetylneuraminic acid:lactosylceramide sialyltransferase by nucleotides, nucleotide sugars and nucleotide dialdehydes (1993), Biochem. Biophys. Res. Commun., 193, 585-590.
Organisms: Gallus gallus
Protein: 15 days old embryo
Natural substrates and products: CMP-N-acetylneuraminate + lactosylceramide -> CMP + N-acetylneuraminyl-2,3-beta-D-galactosyl-1,4-beta-D-glucosylceramide (synthesizes the first ganglioside of the gangliotetraose series, GM3)
Substrates and products: CMP-N-acetylneuraminate + beta-D-galactosyl-1,4-beta-D-glucosylceramide -> CMP + N-acetylneuraminyl-2,3-beta-D-galactosyl-1,4-beta-D-glucosylceramide (product: i.e. ganglioside GM3)
Inhibitors (-): CMP; CMPdialdehyde (kinetics); UDP; UDP-N-acetylgalactosamine (weak); UDPdialdehyde (kinetics); UDPgalactose (weak)
Ki: 0.0853 mM for CMP-dialdehyde (at 0.1 mM); 0.104 mM for CMP-dialdehyde (at 0.2 mM); 0.219 mM for UDP-dialdehyde (at 0.2 mM)
KM: 0.0815 mM for lactosylceramide
Localisation: microsome
Source tissue: brain

Trinchera, M.; Fabbri, M.; Ghidoni, R. Topography of glycosyltransferases involved in the initial glycosylations of gangliosides (1991), J. Biol. Chem., 266, 20907-20912.
Organisms: Rattus norvegicus
Substrates and products: CMP-N-acetylneuraminate + beta-D-galactosyl-1,4-beta-D-glucosylceramide -> CMP + N-acetylneuraminyl-2,3-beta-D-galactosyl-1,4-beta-D-glucosylceramide (product: i.e. ganglioside GM3)
Localisation: Golgi apparatus (luminal side)
Source tissue: liver

Melkerson-Watson, L.J.; Sweeley, C.C. Purification to apparent homogeneity by immunoaffinity chromatography and partial characterization of the GM3 ganglioside-forming enzyme, CMP-sialic acid:lactosylceramide alpha 2,3-sialyltransferase (SAT-1), from rat liver Golgi [published erratum appears in J Biol Chem 1991 Oct 15;266(29):19865] (1991), J. Biol. Chem., 266, 4448-4457.
Organisms: Rattus norvegicus
Substrates and products: CMP-N-acetylneuraminate + beta-D-galactosyl-1,3-N-acetylgalactosamin-1,4-beta-D-galactosyl-1,4-beta-D-glucosylceramide -> CMP + ? (i.e. asialo-ganglioside GM1, sialylated at about 84% the rate of lactosylceramide); CMP-N-acetylneuraminate + beta-D-galactosyl-1,4-beta-D-glucosylceramide -> CMP + N-acetylneuraminyl-2,3-beta-D-galactosyl-1,4-beta-D-glucosylceramide (preferred acceptors have the general structure beta1-O-ceramide, disaccharides are preferred to monosaccharide; product: i.e. ganglioside GM3); CMP-N-acetylneuraminate + beta-D-galactosyl-1,4-beta-D-glucosylceramide -> CMP + N-acetylneuraminyl-2,3-beta-D-galactosyl-1,4-beta-D-glucosylceramide (no acceptors are fetuin, mucin, alpha1-acid glycoprotein, glycophorin or their respective asialo-derivatives, gangliosides GD1b, GM3, GM2, GM1 or GD1a; product: i.e. ganglioside GM3); CMP-N-acetylneuraminate + galactosylceramide -> CMP + ? (sialylated at about 40% the rate of lactosylceramide); CMP-N-acetylneuraminate + glucosylceramide -> CMP + ? (sialylated at about 65% the rate of lactosylceramide)
Metals and ions: Mn2+
Inhibitors (-): CDP; CMP; CTP; Monoclonal antibody M12GC7
KM: 0.00011 mM for lactosylceramide; 0.00026 mM for CMP-N-acetylneuraminate
Specific activity: 0.0055 µmol/min/mg
Localisation: Golgi apparatus
Source tissue: liver
Post-translational modification: glycoprotein (N- and O-linked carbohydrate side chains, containing sialic acids in alpha-2,3 and 2,6-linkage, galactose and galactosamine, branched N-glycans containing mannose)
Subunits: x * 60000, SDS-PAGE
Molecular weight: 60000 Da (x * 60000, SDS-PAGE)
pH optimum: pI: 5.7-6.2; 6.5
pH range: 6.1-7.6 (detectable activity)

Melkerson-Watson, L.J.; Sweeley, C.C. Special considerations in the purification of the GM3 ganglioside-forming enzyme, CMP-sialic acid:lactosylceramide alpha 2-3 sialyltransferase (SAT-1): effects of protease inhibitors on rat hepatic SAT-1 activity (1991), Biochem. Biophys. Res. Commun., 175, 325-332.
Organisms: Rattus norvegicus
Substrates and products: CMP-N-acetylneuraminate + beta-D-galactosyl-1,4-beta-D-glucosylceramide -> CMP + N-acetylneuraminyl-2,3-beta-D-galactosyl-1,4-beta-D-glucosylceramide (product: i.e. ganglioside GM3)
Metals and ions: Mn2+
Activators (+): 2-mercaptoethanol (0.18 mM, 392% activation of purified sialyltransferase-1, 1120% activation of sialytransferase-1 activity in microsomes)
Inhibitors (-): (4-Amidinophenyl)-methanesulfonyl fluoride (serine protease, 0.02 mM, 48% inhibition of purified sialyltransferase-1); alpha2-Macroglobulin (1 unit, 67% inhibition of purified sialyltransferase-1, no inhibition of sialyltransferase-1 activity in microsomes); Aprotinin (serine protease inhibitor, 0.0003 mM, 74% inhibition of purified sialyltransferase-1); dithiothreitol (0.1 mM, 89% inhibition of purified sialyltransferase-1); E-64 (thiol protease inhibitor, 0.0028 mM, 71% inhibition of purified sialyltransferase-1, activation of sialytransferase-1 activity in microsomes); EDTA (0.1 mM, 71% inhibition of purified sialyltransferase-1); Ep-475 (thiol protease inhibitor, 0.0028 mM, 75% inhibition of purified sialyltransferase-1; thiol protease inhibitor, 0.0028 mM, 84% inhibition of purified sialyltransferase-1); L-1-chloro-3-[4-tosylamido]-4-phenyl-2-butanone (chymotrypsin and thiol protease inhibitor, 0.284 mM, 67% inhibition of purified sialyltransferase-1); L-1-Chloro-3-[4-tosylamido]-7-amino-2-heptanone-HCl (trypsin and thiol protease inhibitor, 0.135 mM, 73% inhibition of purified sialyltransferase-1); leupeptin (serine and thiol protease inhibitor, 0.001 mM, 72% inhibition of purified sialyltransferase-1, no inhibition of sialyltransferase-1 activity in microsomes); inhibition in vivo i.e. stable microsomes not as dramatic as in vitro; N3- (1 mM, 87% inhibition of purified sialyltransferase-1); pepstatin A (0.001 mM, 72% inhibition of purified sialyltransferase-1, activation of sialyltransferase-1 activity in microsomes)
Localisation: Golgi apparatus; microsome
Source tissue: liver
Stability: PMSF, leupeptin or pepstatin A stabilize during purification

Melkerson-Watson, L.J.; Sweeley, C.C. Special considerations in the purification of the GM3 ganglioside forming enzyme, CMP-sialic acid:lactosylceramide alpha 2-3 sialyltransferase (SAT-1): solubilization of SAT-1 with lauryldimethylamine oxide (1990), Biochem. Biophys. Res. Commun., 172, 165-171.
Organisms: Rattus norvegicus
Substrates and products: CMP-N-acetylneuraminate + beta-D-galactosyl-1,4-beta-D-glucosylceramide -> CMP + N-acetylneuraminyl-2,3-beta-D-galactosyl-1,4-beta-D-glucosylceramide (product: i.e. ganglioside GM3)
Activators (+): beta-octylglucoside; Lauryldimethylamine oxide (i.e. Ammonyx LO, nonionic/cationic detergent, 12-15fold higher activation than by Triton CF-54, Triton X-100 or beta-octylglucoside); Triton CF-54; Triton X-100 (activation)
Source tissue: liver
Subunits: x * 60000, SDS-PAGE
Molecular weight: 60000 Da (x * 60000, SDS-PAGE)
Stability: lauryldimethylamine oxide solubilizes and stabilizes solubilized enzyme during purification and storage
Storage: -80°C, 25 mM sodium cacodylate, pH 6.5, 15% w/v lauryldimethylamine oxide, 6-12 months, no loss of activity

Preuss, U.; Gu, X.; Gu, T.; Yu, R.K. Purification and characterization of CMP-N-acetylneuraminic acid:lactosylceramide (alpha 2-3) sialyltransferase (GM3-synthase) from rat brain (1993), J. Biol. Chem., 268, 26273-26278.
Organisms: Rattus norvegicus
Substrates and products: CMP-N-acetylneuraminate + beta-D-galactosyl-1,3-N-acetylgalactosamin-lactosylceramide -> CMP + ? (14% of activity with lactosylceramide); CMP-N-acetylneuraminate + beta-D-galactosyl-1,4-beta-D-glucosylceramide -> CMP + N-acetylneuraminyl-2,3-beta-D-galactosyl-1,4-beta-D-glucosylceramide (i.e. lactosylceramide, high specificity; product: i.e. ganglioside GM3)
Metals and ions: Mn2+ (10 mM, approx. 2fold activation, required for full activity)
Activators (+): Triton CF-54 (0.15%, required for full activity)
Inhibitors (-): Zn2+ (10 mM, 90% inhibition)
KM: 0.08 mM for lactosylceramide; 0.21 mM for CMP-N-acetylneuraminate
Specific activity: 0.0094 µmol/min/mg
Source tissue: brain
Subunits: x * 76000, SDS-PAGE
Molecular weight: 76000 Da (x * 76000, SDS-PAGE)
pH optimum: 6.5

Burczak, J.D.; Fairley, J.L.; Sweeley, C.C. Characterization of a CMP-sialic acid:lactosylceramide sialyltransferase activity in cultured hamster cells (1984), Biochim. Biophys. Acta, 804, 442-449.
Organisms: Mesocricetus auratus
Natural substrates and products: CMP-N-acetylneuraminate + lactosylceramide -> CMP + N-acetylneuraminyl-2,3-beta-D-galactosyl-1,4-beta-D-glucosylceramide (involved in sequential addition of monosaccharides from sugar nucleotides to non-reducing end of oligosaccharide chains of glycosphingolipids)
Substrates and products: CMP-N-acetylneuraminate + beta-D-galactosyl-1,4-beta-D-glucosylceramide -> CMP + N-acetylneuraminyl-2,3-beta-D-galactosyl-1,4-beta-D-glucosylceramide (product: i.e. ganglioside GM3)
Metals and ions: Ca2+ (activation, slightly less efficient than Mn2+); Mg2+ (activation, slightly less efficient than Mn2+); Mn2+ (15 mM, required for maximal activity)
Activators (+): Cutscum; not activated by Tween 20 or 80; Triton CF-54 (activation, most potent activator); Triton CF-54/Tween 80; Triton X-100 (activation)
Inhibitors (-): asialofetuin (weak); ganglioside GM3 (0.5 mM and 1 mM, 43% and 60% inhibition respectively); Globotetraosylceramide (weak); ionic detergents; glucosylceramide or globotriaosylceramide
KM: 0.11 mM for lactosylceramide; 0.16 mM for CMP-N-acetylneuraminate
Source tissue: cell suspension culture; fibroblast (contact-inhibited cell-line NIL-8)
pH optimum: no effects of buffer on activity; 6.5 (broad optimum in cacodylate-HCl buffer)
pH range: 4.5-8

Kadowaki, H.; Grant, M.A. Relationship of membrane phospholipid composition, lactosylceramide molecular species, and the specificity of CMP-N-acetylneuraminate:lactosylceramide alpha 2,3-sialyltransferase to the molecular species composition of GM3 ganglioside (1995), J. Lipid Res., 36, 1274-1282.
Organisms: Rattus norvegicus
Substrates and products: CMP-N-acetylneuraminate + beta-D-galactosyl-1,4-beta-D-glucosylceramide -> CMP + N-acetylneuraminyl-2,3-beta-D-galactosyl-1,4-beta-D-glucosylceramide (brain sialyltransferase shows high activity with d18:1-16:0, d18:1-22:1, and d18:0-18:0 lactosylceramide molecular species, specificity changes when the lipid composition of the neuronal microsomal membrane resembles that of liver Golgi membrane lipids; product: i.e. ganglioside GM3)
Localisation: microsome
Source tissue: brain; neuron (brain neuron)

Pohlentz, G.; Mokros, A.; Egge, H. Cholesterol-containing lactose derived neoglycolipids serve as acceptors for sialyltransferases from rat liver Golgi vesicles (1996), Glycoconjugate J., 13, 147-152.
Organisms: Rattus norvegicus
Substrates and products: CMP-N-acetylneuraminate + 1-deoxy-1-cholesteryl (N-acetyl)-ethanolaminolactitol -> CMP + ? (115% of activity with lactosylceramide); CMP-N-acetylneuraminate + 1-deoxy-1-cholesterylethanolaminolactitol -> CMP + ? (28% of activity with lactosylceramide); CMP-N-acetylneuraminate + 1-deoxy-1-cholesterylphospho (N-acetyl)-ethanolaminolactitol -> CMP + ? (151% of activity with lactosylceramide); CMP-N-acetylneuraminate + 1-deoxy-1-cholesterylphosphoethanolaminolactitol -> CMP + ? (60% of activity with lactosylceramide); CMP-N-acetylneuraminate + 2,3-dicholesteryl-1-beta-lactosylglycerol -> ? (113% of activity with lactosylceramide); CMP-N-acetylneuraminate + 2-cholesteryl-1-beta-lactosylglycerol -> ? (138% of activity with lactosylceramide); CMP-N-acetylneuraminate + 3-cholesteryl-1-beta-lactosylglycerol -> ? (163% of activity with lactosylceramide); CMP-N-acetylneuraminate + beta-D-galactosyl-1,4-beta-D-glucosylceramide -> CMP + N-acetylneuraminyl-2,3-beta-D-galactosyl-1,4-beta-D-glucosylceramide (product: i.e. ganglioside GM3); CMP-N-acetylneuraminate + beta-lactosylcholesterol -> ? (138% of activity with lactosylceramide); CMP-N-acetylneuraminate + cholesteryl-beta-lactosylpropane-1,3-diol -> ? (143% of activity with lactosylceramide)
Localisation: Golgi apparatus
Source tissue: liver

Osanai, T.; Watanabe, Y.; Sanai, Y. Glycolipid sialyltransferases are enhanced during neural differentiation of mouse embryonic carcinoma cells, P19 (1997), Biochem. Biophys. Res. Commun., 241, 327-333.
Organisms: Mus musculus
Substrates and products: CMP-N-acetylneuraminate + beta-D-galactosyl-1,4-beta-D-glucosylceramide -> CMP + N-acetylneuraminyl-2,3-beta-D-galactosyl-1,4-beta-D-glucosylceramide (product: i.e. ganglioside GM3)
Source tissue: neuron; P-19 cell (embryonic carcinoma cell line P19 differentiates into neurons and astrocytes on cell aggregation after treatment with retinoic acid)

Bobryshev, Y.V.; Golovanova, N.K.; Tran, D.; Samovilova, N.N.; Gracheva, E.V.; Efremov, E.E.; Sobolev, A.Y.; et al. Expression of GM3 synthase in human atherosclerotic lesions (2006), Atherosclerosis, 184, 63-71.
Organisms: Homo sapiens
Localisation: Golgi membrane; membrane (level of GM3 synthase in membrane-fractions isolated from the atherosclerotic intima are higher compared to those in non-dieased arterial tissue)
Source tissue: aorta (level of GM3 synthase in membrane-fractions isolated from the atherosclerotic intima are higher compared to those in non-dieased arterial tissue); aortic intima; artery (level of GM3 synthase in membrane-fractions isolated from the atherosclerotic intima are higher compared to those in non-dieased arterial tissue); artery (in atherosclerosis, excessive GM3 is synthesized in atherosclerotic lesions by macrophages and dendritic cells directly within the arterial walls in blood arteries additionally to the GM3 synthesis in blood plasma, the fatty acid compositions of GM3 from blood plasma low density lipoprotein and from atherosclerotic lesions differ); blood (in atherosclerosis, excessive GM3 is synthesized in atherosclerotic lesions by macrophages and dendritic cells directly within the arterial walls in blood vessels additionally to the GM3 synthesis in blood plasma, the fatty acid compositions of GM3 from blood plasma low density lipoprotein and from atherosclerotic lesions differ); dendritic cell; dendritic cell (excessive GM3 is synthesized in atherosclerotic lesions by macrophages and dendritic cells directly within the arterial walls); HL-60 cell; macrophage; macrophage (excessive GM3 is synthesized in atherosclerotic lesions by macrophages and dendritic cells directly within the arterial walls); immunohistochemic analysis of tissue distribution of GM3 synthase
Cloning: from HL-60 cell DNA, expression of His6-tagged fragment comprising residues 191-245
Names used: GM3 synthase

Golovanova, N.K.; Samovilova, N.N.; Gracheva, E.V.; Peklo, M.M.; Vlasik, T.N.; Sobolev, A.Y.; Jurchenko, Y.V.; Prokazova, N.V. Development of antibody to human GM3 synthase and immunodetection of the enzyme in human tissues (2004), Biochemistry, 69, 275-280.
Organisms: Homo sapiens
Protein: ST3GAL5 (Q9UNP4)
Substrates and products: CMP-N-acetylneuraminate + lactosylceramide -> CMP + N-acetylneuraminyl-2,3-beta-D-galactosyl-1,4-beta-D-glucosylceramide
Specific activity: 0.0000032 µmol/min/mg (liver); 0.00002255 µmol/min/mg (PMA-stimulated HL-60 cell)
Source tissue: aorta (atherosclerotic aortic intima); brain; HL-60 cell (phorbol myristate actetate-stimulated); liver
Subunits: x * 60000, SDS-PAGE
Molecular weight: 60000 Da (x * 60000, SDS-PAGE)
Names used: GM3 synthase

Choi, H.J.; Chung, T.W.; Kang, N.Y.; Kim, K.S.; Lee, Y.C.; Kim, C.H. Transcriptional regulation of the human GM3 synthase (hST3Gal V) gene during monocytic differentiation of HL-60 cells (2003), FEBS Lett., 555, 204-208.
Organisms: Homo sapiens
Natural substrates and products: the cAMP responsive element binding protein binding site of the hST3Gal V promoter plays a critical role in transcriptional regulation of the hST3Gal V gene during HL-60 cell differentiation
Source tissue: HL-60 cell (the cAMP responsive element binding protein binding site of the hST3Gal V promoter plays a critical role in transcriptional regulation of the hST3Gal V gene during HL-60 cell differentiation)
Names used: GM3 synthase; hST3Gal V

Chung, T.W.; Choi, H.J.; Lee, Y.C.; Kim, C.H. Molecular mechanism for transcriptional activation of ganglioside GM3 synthase and its function in differentiation of HL-60 cells (2005), Glycobiology, 15, 233-244.
Organisms: Homo sapiens
Natural substrates and products: upregulation of GM3 synthase through protein kinase C/extracellular regulated kinases-dependent cAMP-responsive element binding protein activation results in the differentiation of HL-60 cells by inducing expression of CD11b
Source tissue: HL-60 cell (upregulation of GM3 synthase through protein kinase C/extracellular regulated kinases-dependent cAMP-responsive element binding protein activation results in the differentiation of HL-60 cells by inducing expression of CD11b)
Names used: GM3 synthase

Berselli, P.; Zava, S.; Sottocornola, E.; Milani, S.; Berra, B.; Colombo, I. Human GM3 synthase: a new mRNA variant encodes an NH2-terminal extended form of the protein (2006), Biochim. Biophys. Acta, 1759, 348-358.
Organisms: Homo sapiens
Protein: ST3GAL5 (Q9UNP4) (5 different isozymes/mRNA variants of different lengths, overview; ST3GAL5 (Q9UNP4): SIAT9; 5 different isozymes/mRNA variants of different lengths, overview; ST3GAL5 (Q9UNP4): ST3GAL5, SIAT9; 5 different isozymes/mRNA variants of different lengths, overview)
Natural substrates and products: CMP-N-acetylneuraminate + lactosylceramide -> CMP + alpha-N-acetylneuraminyl-2,3-beta-D-galactosyl-1,4-beta-D-glucosyl-ceramide
Substrates and products: CMP-N-acetylneuraminate + asialoGM1 -> CMP + GM1; CMP-N-acetylneuraminate + asialoGM2 -> CMP + GM2; CMP-N-acetylneuraminate + galactosylceramide -> CMP + alpha-N-acetylneuraminyl-2,3-beta-D-galactosyl-ceramide; substrate specificity of isozymes, no activity with GD3 and GM1a as acceptors, overview
Metals and ions: Mg2+
Localisation: microsome (membrane and lumen)
Source tissue: brain (fetal, isozymes type 1-4); HL-60 cell (type 2 isozyme); placenta (type 5 isozyme)
Post-translational modification: glycoprotein
Subunits: the isozyme transcripts differ in length and the proteins in molecular weight
pH optimum: 6.4 (assay at)
Temperature optimum: 37 °C (assay at)
Cloning: cloning from HL-60 cells, DNA and amino acid sequence determination and analysis, genetic organization of isozymes, mRNA variants differ in the 5'-untranslated region, in vitro transcription and translation using the rabbit reticulocyte lysate system, expression in murine MG1361 cells, a mammary adenocarcinoma cell line; cloning from placenta, DNA and amino acid sequence determination and analysis, genetic organization of isozymes, mRNA variants differ in the 5'-untranslated region, in vitro transcription and translation using the rabbit reticulocyte lysate system, expression in murine MG1361 cells, a mammary adenocarcinoma cell line; type 1-4 isozymes, DNA and amino acid sequence determination and analysis, genetic organization of isozymes, mRNA variants differ in the 5'-untranslated region, in vitro transcription and translation using the rabbit reticulocyte lysate system, expression in murine MG1361 cells, a mammary adenocarcinoma cell line
Names used: GM3 synthase; Sia-T1; ST3Gal V

Sohn, H.; Kim, Y.; Kim, H.; Kim, C.; Cho, E.; Kang, H.; Kim, N.; Kim, C.; Ryu, S.E.; Lee, J.; Ko, J.H. Ganglioside GM3 is involved in neuronal cell death (2006), FASEB J., 20, 1248-1250.
Organisms: Mus musculus
Protein: St3gal5 (O88829)
Natural substrates and products: CMP-N-acetylneuraminate + lactosylceramide -> CMP + alpha-N-acetylneuraminyl-2,3-beta-D-galactosyl-1,4-beta-D-glucosyl-ceramide (ganglioside GM3 is involved in neuronal cell death)
Substrates and products: CMP-N-acetylneuraminate + lactosylceramide -> CMP + alpha-N-acetylneuraminyl-2,3-beta-D-galactosyl-1,4-beta-D-glucosyl-ceramide
Activators (+): GM3 is up-regulated in glutamate-induced neuronal cell death
Source tissue: brain
Cloning: functional expression in HT22 cells, GM3 levels are increased in immortalized mouse hippocampal HT22 cells after exposure to glutamate, GM3 not only mediates the effect of glutamate on the oxidative death of HT22 cells but also acts, in itself, as a modulator of in vivo neuronal cell death, overview
Names used: GM3 synthase; ST3GalV

Prinetti, A.; Aureli, M.; Illuzzi, G.; Prioni, S.; Nocco, V.; Scandroglio, F.; Gagliano, N.; Tredici, G.; Rodriguez-Menendez, V.; Chigorno, V.; Sonnino, S. GM3 synthase overexpression results in reduced cell motility and in caveolin-1 upregulation in human ovarian carcinoma cells (2010), Glycobiology, 20, 62-77.
Organisms: Homo sapiens
Substrates and products: CMP-Neu5Ac + lactosylceramide -> ? (caveolin-1 is a GM3-interacting protein in GM3 synthase overexpressing cells)
Inhibitors (-): motility of low GM3 synthase expressing cells is reduced in the presence of a Src kinase inhibitor
Function: physiological function (overexpression of GM3 synthase in A2780 cells consistently results in elevated ganglioside (GM3, GM2 and GD1a) levels. GM3 synthase overexpressing cells have a growth rate similar to wild-type cells, but show a strongly reduced in vitro cell motility accompanied by reduced levels of the epithelial-mesenchymal transition marker alpha smooth muscle actin. Caveolin-1 is markedly upregulated in GM3 synthase overexpressing cells. Higher levels of the inactive form of c-Src are present in GM3 synthase overexpressing cells, associated with a ganglioside- and caveolin-rich detergent insoluble fraction)
Expression: up-regulated (SAT-1 mRNA level and GM3 synthase activity in vitro are markedly upregulated in 3 SAT-1-transfected clones with respect to wild-type and mock-transfected A2780 cells)
Cloning: SAT-1 cDNA cloned into plasmid expression vector pRc/CMV under control of CMV promoter, overexpression in A2780 ovarian tumor cells
Names used: GM3 synthase; SAT-1; sialyltransferase-1

Gracheva, E.V.; Samovilova, N.N.; Golovanova, N.K.; Kashirina, S.V.; Shevelev, A.; Rybalkin, I.; Gurskaya, T.; Vlasik, T.N.; Andreeva, E.R.; Prokazova, N.V. Enhancing of GM3 synthase expression during differentiation of human blood monocytes into macrophages as in vitro model of GM3 accumulation in atherosclerotic lesion (2009), Mol. Cell. Biochem., 330, 121-129.
Organisms: Homo sapiens
Substrates and products: CMP-N-acetylneuraminate + asialoGM1 -> ? (27.7% relative activity to lactosylceramide); CMP-N-acetylneuraminate + galactosylceramide -> ? (30% relative activity to lactosylceramide); CMP-N-acetylneuraminate + GM3 -> ? (4.5% relative activity to lactosylceramide); CMP-N-acetylneuraminate + lactosylceramide -> ? (100% relative activity); no acitvity with GM1 or asialofetuin as acceptor
Inhibitors (-): DL-threo-phenyl-2-hexadecanoylamino-3-pyrrolidino-1-propanol (inhibitor of ganglioside synthesis, depletion of GM3 synthesis in cultured monocyte-derived macrophages, delays acquisition of CD206 antigen, prevents loss of CD163 antigen and enhances anti-inflammatory cytokine (CCL18) secretion)
KM: 0.101 mM for lactosylceramide; 0.18 mM for CMP-N-acetylneuraminate
Specific activity: 0.000000167 µmol/min/mg (homogenate); 0.0006048 µmol/min/mg (3600fold purified enzyme)
Expression: up-regulated (GM3 synthase mRNA levels are significantly higher in differentiated monocyte-derived macrophages compared to monocytes and in atherosclerotic aorta compared to normal aorta)
Source tissue: aorta (atherosclerotic and normal aorta); macrophage (differentiated monocyte-derived macrophages); monocyte; peripheral blood mononuclear cell
Purification: by immunoaffinity chromatography, to apparent homogeneity, 3600fold, with a yield of 19%
Names used: CMP-N-acetylneuraminic acid:lactosylceramide alpha2,3-sialyltransferase; GM3 synthase; ST3Gal V

Gracheva, E.; Samovilova, N.; Golovanova, N.; Piksina, G.; Shishkina, V.; Prokazova, N. Activation of ganglioside GM3 biosynthesis in human blood mononuclear cells in atherosclerosis (2013), Biomed. Khim., 59, 459-468.
Organisms: Homo sapiens
Substrates and products: CMP-N-acetylneuraminate + lactosylceramide -> CMP + alpha-N-acetylneuraminyl-2,3-beta-D-galactosyl-1,4-beta-D-glucosyl-ceramide
Expression: up-regulated (the activity of GM3 synthase in blood mononuclear cells from atherosclerotic patients is 4.6fold higher than those from healthy subjects)
Source tissue: lymphocyte; monocyte
Names used: GM3 synthase

Song, N.; Kim, S.J.; Kwon, H.Y.; Son, S.W.; Kim, K.S.; Ahn, H.B.; Lee, Y.C. Transcriptional activation of human GM3 synthase (hST3Gal V) gene by valproic acid in ARPE-19 human retinal pigment epithelial cells (2011), BMB Rep., 44, 405-409.
Organisms: Homo sapiens
Protein: ST3GAL5 (Q9UNP4)
Function: physiological function (the enzyme catalyzes ganglioside GM3 biosynthesis in ARPE-19 human retinal pigment epithelial cells)
Expression: up-regulated (the transcriptional activity of the enzyme is induced 2.4fold by 1 mM valproic acid in ARPE-19 cells)
Source tissue: ARPE-19 cell; retinal pigment epithelial cell
Names used: GM3 synthase; ST3Gal V

Paccalet, T.; Coulombe, Z.; Tremblay, J.P. Ganglioside GM3 levels are altered in a mouse model of HIBM: GM3 as a cellular marker of the disease (2010), PLoS ONE, 5, e10055.
Organisms: Mus musculus
Protein: St3gal5 (O88829)
Substrates and products: CMP-N-acetylneuraminate + beta-D-galactosyl-1,4-beta-D-glucosylceramide -> CMP + N-acetylneuraminyl-2,3-beta-D-galactosyl-1,4-beta-D-glucosylceramide
Expression: down-regulated (enzyme mRNA levels are significantly lower (64%) in mouse muscles of a model of hereditary inclusion body myopathy harboring the M712T mutation of UDP-N-acetylglucosamine 2-epimerase/N-acetylmannosamine kinase compared to control mice)
Source tissue: muscle
Application: medicine (the enzyme is a marker of hereditary inclusion body myopathy)
Names used: beta-galactoside alpha-2,3-sialyltransferase 5; ST3Gal5

Uemura, S.; Go, S.; Shishido, F.; Inokuchi, J. Expression machinery of GM4: the excess amounts of GM3/GM4S synthase (ST3GAL5) are necessary for GM4 synthesis in mammalian cells (2014), Glycoconj. J., 31, 101-108.
Organisms: Cricetulus griseus, Homo sapiens, Mesocricetus auratus, Mus musculus
Protein: Q80WL0 (a mutant lacking galactosylceramide synthase, gene ST3GAL5) [Cricetulus griseus]; ST3GAL5 (Q9UNP4) (gene ST3GAL5) [Homo sapiens]; st3Gal IV (Q9QXF5) (gene ST3GAL5) [Mesocricetus auratus]; St3gal5 (O88829) (St3gal5 (O88829): gene ST3GAL5) [Mus musculus]
Natural substrates and products: CMP-N-acetylneuraminate + beta-D-galactosyl-(1->4)-beta-D-glucosyl-(1<->1)-ceramide -> CMP + alpha-N-acetylneuraminyl-(2->3)-beta-D-galactosyl-(1->4)-beta-D-glucosyl-(1<->1)-ceramide [Homo sapiens, Mus musculus, Mesocricetus auratus, Cricetulus griseus]; CMP-N-acetylneuraminate + galactosylceramide -> CMP + ganglioside GM3 [Mus musculus]; CMP-N-acetylneuraminate + lactosylceramide -> CMP + ganglioside GM4 [Mus musculus]; CMP-sialic acid + galactosylceramide -> CMP + ganglioside GM4 [Homo sapiens, Mus musculus, Mesocricetus auratus, Cricetulus griseus]
Localisation: endoplasmic reticulum [Mus musculus]; Golgi apparatus [Mus musculus]; Golgi apparatus (the enzyme localizes to a compact juxtanuclear reticulum and partially colocalizes with GM130, a cis-Golgi marker protein) [Homo sapiens, Mus musculus, Mesocricetus auratus, Cricetulus griseus]; membrane [Mus musculus]; immunohistochemic analysis [Homo sapiens, Mus musculus, Mesocricetus auratus, Cricetulus griseus]
Source tissue: GM-95 cell [Mus musculus]; HEK-293T cell [Homo sapiens]; kidney [Homo sapiens]; melanoma cell [Mus musculus]; no enzyme activity in CHO-K1 ovary cells lacking or expressing galactosylceramide synthase. The expression of both the GalCer substrate and endogenous GM3/GM4S is not sufficient to induce GM4 expression in cultured cells [Cricetulus griseus]; no enzyme activity in RPMI 1846 melanoma cells [Mesocricetus auratus]
Variants: the cell surface expression of GM4 detected by anti-GM4 antibody is markedly increased in RPMI 1846 cells upon transient transfection of the GM3/GM4S gene, phenotype, overview. Overexpression of the GM3/GM4S gene is required to express GM4 in RPMI 1846 cells [Mesocricetus auratus]; the expression of both the GalCer substrate and endogenous GM3/GM4S is not sufficient to induce GM4 expression in cultured cells. Overexpression of the GM3/GM4S gene is required to express GM4 in CHO-K1/GalCerS cells [Cricetulus griseus]
Cloning: expressed in RPMI 1846 or CHO-K1/GalCerS cells [Mus musculus]
Names used: GM3/GM4S [Mus musculus]; GM3/GM4S synthase [Mus musculus, Homo sapiens, Mesocricetus auratus, Cricetulus griseus]; ST3Gal5 [Mus musculus, Homo sapiens, Mesocricetus auratus, Cricetulus griseus]